D-myo-inositol (1,4,5,6)-tetrakisphosphate biosynthesis

Organism: Homo sapiens
Source: HumanCyc (Pathway Commons 12) PWY-6366

Like several other inositol phosphates, D-myo-inositol (1,4,5,6)-tetrakisphosphate is a second messenger molecule that plays a critical role in cellular signaling (PMID 11457089). At micromolar concentrations it inhibits IGF-1-induced thymidine incorporation in human breast cancer cells and thus prevents the ability of these cells to grow (PMID 10834940). It is also involved in nuclear processes since it is required for gene regulation and may control gene expression (PMID 10720331). cpd-1107 exists in most cells at micromolar concentrations, and is considered one of two major inositol phosphates in the cell (along with 1D-myo-inositol 1,2,3,4,5,6-hexakisphosphate). Unlike in yeast, where D-myo-inositol (1,4,5,6)-tetrakisphosphate is an intermediate in the biosynthesis of cpd-1107 and 1D-myo-inositol 1,2,3,4,5,6-hexakisphosphate, the human pathway proceeds via D-myo-inositol (1,3,4,6)-tetrakisphosphate, which is phosphorylated to cpd-1107 by hs07712-monomer (see 1D-myo-inositol hexakisphosphate biosynthesis II (mammalian)) (PMID 15531582). That enzyme has a clear preference for D-myo-inositol (1,3,4,6)-tetrakisphosphate over D-myo-inositol (1,3,4,5)-tetrakisphosphate (PMID 12223481). Multiple biochemical evidence suggests that the major source for D-myo-inositol (1,3,4,5)-tetrakisphosphate in human is the dephosphorylation of cpd-1107, catalyzed by hs03025-monomer (PMID 1328236, 9359836). Once formed, it can be deactivated by its conversion back to the petakisphosphate form by hs07712-monomer, despite the lower affinity of this enzyme towards D-myo-inositol (1,3,4,5)-tetrakisphosphate (PMID 16293229). This pathway is manipulated by the pathogen tax-28901. Upon infection, the bacterium introduces the virulence factor g-11620 into the gastrointestinal cell. SopB is an inositol phosphatase and catalyzes the dephosphorylation of cpd-1107 to D-myo-inositol (1,4,5,6)-tetrakisphosphate. This results in an increased chloride channel activity, contributing to diarrhea in the host, and potentially facilitates bacterial entry into the cells (PMID 11158563, 9405634).
References, PMID: 16293229

Steps in order:

(1) D-myo-inositol (1,3,4)-trisphosphate + ATP → D-myo-inositol (1,3,4,6)-tetrakisphosphate + ADP + H+
Equation: ATP + D-myo-inositol (1,3,4)-trisphosphate -> ADP + H+ + D-myo-inositol (1,3,4,6)-tetrakisphosphate
Compartment: cytosol
Catalysed by: inositol-polyphosphate kinase/phosphatase (ITPK1) (EC 2.7.1.159)
References, PMID: 11042108
Followed by: step 2

(2) D-myo-inositol (1,3,4,6)-tetrakisphosphate + ATP → D-myo-inositol (1,3,4,5,6)-pentakisphosphate + ADP + H+
Equation: ATP + D-myo-inositol (1,3,4,6)-tetrakisphosphate -> ADP + H+ + D-myo-inositol (1,3,4,5,6)-pentakisphosphate
Compartment: cytosol
Catalysed by: inositol 1,3,4,6-tetrakisphosphate 5-kinase (IPMK) [nuclear lumen] (EC 2.7.1.140)
Where:
  D-myo-inositol (1,3,4,5,6)-pentakisphosphate = myo-inositol 1,3,4,5,6-pentakisphosphate
References, PMID: 12223481
Followed by: step 3

(3) D-myo-inositol (1,3,4,5,6)-pentakisphosphate + H2O → D-myo-inositol (1,4,5,6)-tetrakisphosphate + phosphate
Equation: H2O + D-myo-inositol (1,3,4,5,6)-pentakisphosphate -> D-myo-inositol (1,4,5,6)-tetrakisphosphate + phosphate
Compartment: cytosol
Catalysed by: multiple inositol polyphosphate phosphatase 1 (MINPP1) [endoplasmic reticulum] (EC 3.1.3.-)
References, PMID: 7832765
Followed by: step 4

(4) D-myo-inositol (1,4,5,6)-tetrakisphosphate + ATP → D-myo-inositol (1,3,4,5,6)-pentakisphosphate + ADP + H+
The recombinant human protein catalyze the conversion of D-myo-inositol (1,4,5,6)-tetrakisphosphate to cpd-1107 in vitro, with apparent Vmax of 42 nmol product formed/min/mg protein (PMID 16293229).
Equation: ATP + D-myo-inositol (1,4,5,6)-tetrakisphosphate -> ADP + H+ + D-myo-inositol (1,3,4,5,6)-pentakisphosphate
Compartment: cytosol
Catalysed by: inositol 1,3,4,6-tetrakisphosphate 5-kinase (IPMK) [nuclear lumen] (EC 2.7.1.151)
References, PMID: 16293229
Followed by: step 3

Genes (3): IPMK, ITPK1, MINPP1